Transport, Inner Membrane in Escherichia coli SE11 (part 2 of 3)
Subsystem of iECSE_1348, a genome-scale metabolic model of Escherichia coli SE11. It holds 332 reactions and 246 genes.

115. Sn-glycerol-3-phosphoserine transport via ABC system (periplasm) (G3PSabcpp)
   ATP [cytosol] + Glycerophosphoserine [periplasm] + H2O [cytosol] -> ADP [cytosol] + Glycerophosphoserine [cytosol] + H+ [cytosol] + Phosphate [cytosol]
   Genes: ECSE_3718 and ECSE_3719 and ECSE_3716 and ECSE_3717
   MetaNetX MNXR99892

116. Glucose-6-phosphate transport via phosphate antiport (periplasm) (G6Pt6_2pp)
   D-Glucose 6-phosphate [periplasm] + 2 Phosphate [cytosol] -> D-Glucose 6-phosphate [cytosol] + 2 Phosphate [periplasm]
   Genes: ECSE_3950
   MetaNetX MNXR99913

117. D-gluconate transport via proton symport, reversible (periplasm) (GLCNt2rpp)
   D-Gluconate [periplasm] + H+ [periplasm] <-> D-Gluconate [cytosol] + H+ [cytosol]
   Genes: ECSE_4594 or ECSE_3704 or ECSE_3682
   Rhea 28834, 28831; MetaNetX MNXR100209

118. L-galactonate transport via proton symport (periplasm) (GALCTNLt2pp)
   L-Galactonate [periplasm] + H+ [periplasm] -> L-Galactonate [cytosol] + H+ [cytosol]
   Genes: ECSE_4632
   Rhea 28823, 28824; MetaNetX MNXR99958

119. D-glucarate transport via proton symport, reversible (periplasm) (GLCRt2rpp)
   D-Glucarate [periplasm] + H+ [periplasm] <-> D-Glucarate [cytosol] + H+ [cytosol]
   Genes: ECSE_3411 or ECSE_3047
   MetaNetX MNXR100221

120. D-galactonate transport via proton symport (periplasm) (GALCTNt2pp)
   D-Galactonate [periplasm] + H+ [periplasm] -> D-Galactonate [cytosol] + H+ [cytosol]
   Genes: ECSE_3977
   Rhea 29836, 29838; MetaNetX MNXR99960

121. D-galactarte transport via proton symport, reversible (periplasm) (GALCTt2rpp)
   D-Galactarate [periplasm] + H+ [periplasm] <-> D-Galactarate [cytosol] + H+ [cytosol]
   Genes: ECSE_3047 or ECSE_3411
   MetaNetX MNXR99962

122. D-glucuronate transport via proton symport, reversible (periplasm) (GLCURt2rpp)
   D-Glucuronate [periplasm] + H+ [periplasm] <-> D-Glucuronate [cytosol] + H+ [cytosol]
   Genes: ECSE_4198 or ECSE_3374
   Rhea 28956, 28958; MetaNetX MNXR100234

123. D-glucose transport via ABC system (periplasm) (GLCabcpp), EC 3.6.3.17
   ATP [cytosol] + D-Glucose [periplasm] + H2O [cytosol] -> ADP [cytosol] + D-Glucose [cytosol] + H+ [cytosol] + Phosphate [cytosol]
   Genes: ECSE_2416 and ECSE_2417 and ECSE_2415
   MetaNetX MNXR100236

124. Galactitol transport via PEP:Pyr PTS (periplasm) (GALTptspp)
   Galactitol [periplasm] + Phosphoenolpyruvate [cytosol] -> Galactitol 1-phosphate [cytosol] + Pyruvate [cytosol]
   Genes: ECSE_2363 and ECSE_2362 and ECSE_2361 and ECSE_2706 and ECSE_2707
   MetaNetX MNXR100018

125. D-galacturonate transport via proton symport, reversible (periplasm) (GALURt2rpp)
   D-Galacturonate [periplasm] + H+ [periplasm] <-> D-Galacturonate [cytosol] + H+ [cytosol]
   Genes: ECSE_3374
   MetaNetX MNXR100020

126. D-glucose transport via PEP:Pyr PTS (periplasm) (GLCptspp)
   D-Glucose [periplasm] + Phosphoenolpyruvate [cytosol] -> D-Glucose 6-phosphate [cytosol] + Pyruvate [cytosol]
   Genes: (ECSE_2708 and ECSE_1742 and ECSE_2706 and ECSE_2707) or (ECSE_2708 and ECSE_1165 and ECSE_2706 and ECSE_2707) or (ECSE_1991 and ECSE_1992 and ECSE_1993 and ECSE_2706 and ECSE_2707)
   MetaNetX MNXR100237

127. D-glucose transport in via proton symport (periplasm) (GLCt2pp)
   D-Glucose [periplasm] + H+ [periplasm] -> D-Glucose [cytosol] + H+ [cytosol]
   Genes: ECSE_3211
   MetaNetX MNXR100238

128. L-glutamine transport via ABC system (periplasm) (GLNabcpp), EC 3.6.3.21
   ATP [cytosol] + L-Glutamine [periplasm] + H2O [cytosol] -> ADP [cytosol] + L-Glutamine [cytosol] + H+ [cytosol] + Phosphate [cytosol]
   Genes: ECSE_0867 and ECSE_0866 and ECSE_0865
   Rhea 29895, 29897; MetaNetX MNXR100258

129. D-galactose transport via ABC system (periplasm) (GALabcpp), EC 3.6.3.17
   ATP [cytosol] + D-Galactose [periplasm] + H2O [cytosol] -> ADP [cytosol] + D-Galactose [cytosol] + H+ [cytosol] + Phosphate [cytosol]
   Genes: (ECSE_2416 and ECSE_2417 and ECSE_2415) or (ECSE_4536 and ECSE_4533 and ECSE_4534 and ECSE_4535)
   MetaNetX MNXR100023

130. D-galactose transport in via proton symport (periplasm) (GALt2pp)
   D-Galactose [periplasm] + H+ [periplasm] -> D-Galactose [cytosol] + H+ [cytosol]
   Genes: ECSE_3211
   Rhea 29019, 29022; MetaNetX MNXR100026

131. D-Glucosamine 6-phosphate transport via phosphate antiport (periplasm) (GAM6Pt6_2pp)
   D-Glucosamine 6-phosphate [periplasm] + 2 Phosphate [cytosol] -> D-Glucosamine 6-phosphate [cytosol] + 2 Phosphate [periplasm]
   Genes: ECSE_3950
   MetaNetX MNXR100032

132. D-glucosamine transport via PEP:Pyr PTS (periplasm) (GAMptspp)
   D-Glucosamine [periplasm] + Phosphoenolpyruvate [cytosol] -> D-Glucosamine 6-phosphate [cytosol] + Pyruvate [cytosol]
   Genes: ECSE_1991 and ECSE_1992 and ECSE_1993 and ECSE_2706 and ECSE_2707
   MetaNetX MNXR100034

133. L-glutamate transport via ABC system (periplasm) (GLUabcpp), EC 3.6.3.21
   ATP [cytosol] + L-Glutamate [periplasm] + H2O [cytosol] -> ADP [cytosol] + L-Glutamate [cytosol] + H+ [cytosol] + Phosphate [cytosol]
   Genes: ECSE_0725 and ECSE_0724 and ECSE_0723 and ECSE_0722
   Rhea 29038, 29035; MetaNetX MNXR100299

134. 4-aminobutyrate/glutamate antiport (periplasm) (GLUABUTt7pp)
   4-Aminobutanoate [cytosol] + L-Glutamate [periplasm] <-> 4-Aminobutanoate [periplasm] + L-Glutamate [cytosol]
   Genes: ECSE_1582
   Rhea 28919, 28920; MetaNetX MNXR100276

135. 4-aminobutyrate transport in via proton symport (periplasm) (ABUTt2pp)
   4-Aminobutanoate [periplasm] + H+ [periplasm] -> 4-Aminobutanoate [cytosol] + H+ [cytosol]
   Genes: ECSE_2916
   Rhea 28916, 28917; MetaNetX MNXR94994

136. L-glutamate transport via proton symport, reversible (periplasm) (GLUt2rpp)
   L-Glutamate [periplasm] + H+ [periplasm] <-> L-Glutamate [cytosol] + H+ [cytosol]
   Genes: ECSE_4373
   MetaNetX MNXR100300

137. Na+/glutamate symport (periplasm) (GLUt4pp)
   L-Glutamate [periplasm] + Sodium [periplasm] -> L-Glutamate [cytosol] + Sodium [cytosol]
   Genes: ECSE_3936
   Rhea 29034, 29033; MetaNetX MNXR100285

138. Glyceraldehyde facilitated diffusion (periplasm) (GLYALDtpp)
   D-Glyceraldehyde [periplasm] <-> D-Glyceraldehyde [cytosol]
   Genes: ECSE_4216
   MetaNetX MNXR100311

139. Glycine betaine transport via ABC system (periplasm) (GLYBabcpp)
   ATP [cytosol] + Glycine betaine [periplasm] + H2O [cytosol] -> ADP [cytosol] + Glycine betaine [cytosol] + H+ [cytosol] + Phosphate [cytosol]
   Genes: ECSE_2396 and ECSE_2397 and ECSE_2398 and ECSE_2399
   Rhea 32784, 32785; MetaNetX MNXR100314

140. Glycine betaine transport via proton symport (periplasm) (GLYBt2pp_copy1)
   Glycine betaine [periplasm] + H+ [periplasm] -> Glycine betaine [cytosol] + H+ [cytosol]
   Genes: ECSE_1975 or ECSE_4409
   MetaNetX MNXR100315

141. Sn-Glycerol 2-phosphate transport via ABC system (periplasm) (GLYC2Pabcpp)
   ATP [cytosol] + Glycerol 2-phosphate [periplasm] + H2O [cytosol] -> ADP [cytosol] + Glycerol 2-phosphate [cytosol] + H+ [cytosol] + Phosphate [cytosol]
   Genes: ECSE_3718 and ECSE_3719 and ECSE_3716 and ECSE_3717
   Rhea 34761, 34759; MetaNetX MNXR100318

142. Guanosine transport in via proton symport (periplasm) (GSNt2pp)
   Guanosine [periplasm] + H+ [periplasm] -> Guanosine [cytosol] + H+ [cytosol]
   Genes: ECSE_3233
   MetaNetX MNXR100434

143. Sn-Glycerol 3-phosphate transport via ABC system (periplasm) (GLYC3Pabcpp), EC 3.6.3.20
   ATP [cytosol] + Glycerol 3-phosphate [periplasm] + H2O [cytosol] -> ADP [cytosol] + Glycerol 3-phosphate [cytosol] + H+ [cytosol] + Phosphate [cytosol]
   Genes: ECSE_3718 and ECSE_3719 and ECSE_3716 and ECSE_3717
   Rhea 21669, 21670; MetaNetX MNXR100320

144. Glycerol-3-phosphate : phosphate antiporter (periplasm) (GLYC3Pt6pp)
   Glycerol 3-phosphate [periplasm] + Phosphate [cytosol] -> Glycerol 3-phosphate [cytosol] + Phosphate [periplasm]
   Genes: ECSE_2501
   Rhea 29016, 29015; MetaNetX MNXR100321

145. D-glycerate transport via proton symport, reversible (periplasm) (GLYCAt2rpp)
   (R)-Glycerate [periplasm] + H+ [periplasm] <-> (R)-Glycerate [cytosol] + H+ [cytosol]
   Genes: ECSE_3047 or ECSE_3411
   MetaNetX MNXR100322

146. Glycolate transport via proton symport, reversible (periplasm) (GLYCLTt2rpp)
   Glycolate [periplasm] + H+ [periplasm] <-> Glycolate [cytosol] + H+ [cytosol]
   Genes: ECSE_3252
   Rhea 29414, 29413; MetaNetX MNXR100334

147. Glycolate transport via sodium symport (periplasm) (GLYCLTt4pp)
   Glycolate [periplasm] + Sodium [periplasm] -> Glycolate [cytosol] + Sodium [cytosol]
   Genes: ECSE_4362
   MetaNetX MNXR100335

148. Glycerol transport via channel (periplasm) (GLYCtpp)
   Glycerol [cytosol] <-> Glycerol [periplasm]
   Genes: ECSE_4216 (can also be spontaneous)
   Rhea 29676, 29678; MetaNetX MNXR100343

149. Glycine transport in via proton symport (periplasm) (GLYt2pp_copy1)
   Glycine [periplasm] + H+ [periplasm] -> Glycine [cytosol] + H+ [cytosol]
   Genes: ECSE_4514 or ECSE_1975
   Rhea 28901, 28902; MetaNetX MNXR100368

150. Glycine transport in via proton symport (periplasm) (GLYt2pp_copy2)
   Glycine [periplasm] + H+ [periplasm] <-> Glycine [cytosol] + H+ [cytosol]
   Rhea 28901, 28902; MetaNetX MNXR100368

151. Guanine transport in via proton symport (periplasm) (GUAt2pp)
   Guanine [periplasm] + H+ [periplasm] -> Guanine [cytosol] + H+ [cytosol]
   Genes: ECSE_3937
   MetaNetX MNXR100466

152. Guanine transport via diffusion (periplasm) (GUAtpp)
   Guanine [periplasm] <-> Guanine [cytosol]
   MetaNetX MNXR100465

153. Glycine transport in via sodium symport (periplasm) (GLYt4pp)
   Glycine [periplasm] + Sodium [periplasm] -> Glycine [cytosol] + Sodium [cytosol]
   Genes: ECSE_0007
   MetaNetX MNXR100351

154. H2O transport via diffusion (periplasm) (H2Otpp)
   H2O [periplasm] <-> H2O [cytosol]
   Genes: ECSE_0933 (can also be spontaneous)
   Rhea 29668, 29669; MetaNetX MNXR98641

155. H2s transport (periplasm) (H2St1pp)
   Hydrogen sulfide [cytosol] -> Hydrogen sulfide [periplasm]
   Genes: none (spontaneous)
   MetaNetX MNXR100494

156. Hydrogen transport diffusion (periplasm) (H2tpp)
   Hydrogen [periplasm] <-> Hydrogen [cytosol]
   Genes: none (spontaneous)
   MetaNetX MNXR100495

157. Deoxyinosine transport in via proton symport (periplasm) (DINSt2pp)
   Deoxyinosine [periplasm] + H+ [periplasm] -> Deoxyinosine [cytosol] + H+ [cytosol]
   Genes: ECSE_3233
   Rhea 29971, 29972; MetaNetX MNXR97465

158. 3-hydroxycinnamic acid transport via proton symport, reversible (periplasm) (HCINNMt2rpp)
   3-hydroxycinnamic acid [periplasm] + H+ [periplasm] <-> 3-hydroxycinnamic acid [cytosol] + H+ [cytosol]
   Genes: ECSE_0378
   MetaNetX MNXR100570

159. L-histidine transport via ABC system (periplasm) (HISabcpp), EC 3.6.3.21
   ATP [cytosol] + H2O [cytosol] + L-Histidine [periplasm] -> ADP [cytosol] + H+ [cytosol] + L-Histidine [cytosol] + Phosphate [cytosol]
   Genes: ECSE_2618 and ECSE_2616 and ECSE_2615 and ECSE_2617
   Rhea 29893, 29894; MetaNetX MNXR100644

160. L-histidine reversible transport via proton symport (periplasm) (HISt2rpp)
   H+ [periplasm] + L-Histidine [periplasm] <-> H+ [cytosol] + L-Histidine [cytosol]
   Genes: ECSE_0112
   Rhea 37049, 37050; MetaNetX MNXR100645

161. L-isoleucine transport via ABC system (periplasm) (ILEabcpp)
   ATP [cytosol] + H2O [cytosol] + L-Isoleucine [periplasm] -> ADP [cytosol] + H+ [cytosol] + L-Isoleucine [cytosol] + Phosphate [cytosol]
   Genes: ECSE_3720 and ECSE_3721 and ECSE_3723 and ECSE_3728 and ECSE_3722
   Rhea 29820, 29819; MetaNetX MNXR100821

162. L-isoleucine reversible transport via proton symport (periplasm) (ILEt2rpp)
   H+ [periplasm] + L-Isoleucine [periplasm] <-> H+ [cytosol] + L-Isoleucine [cytosol]
   Genes: ECSE_0422
   MetaNetX MNXR100822

163. L-homoserineserine efflux via proton symport (HOMt2pp)
   H+ [periplasm] + L-Homoserine [cytosol] -> H+ [cytosol] + L-Homoserine [periplasm]
   Genes: ECSE_0869 or ECSE_4112
   Rhea 29004, 29003; MetaNetX MNXR100676

164. 3-(3-hydroxyphenyl)propionate transport via proton symport, reversible (periplasm) (HPPPNt2rpp)
   3-(3-hydroxy-phenyl)propionate [periplasm] + H+ [periplasm] <-> 3-(3-hydroxy-phenyl)propionate [cytosol] + H+ [cytosol]
   Genes: ECSE_0378
   Rhea 28910, 28907; MetaNetX MNXR100696

165. Indole transport via proton symport, reversible (periplasm) (INDOLEt2rpp)
   H+ [periplasm] + Indole [periplasm] <-> H+ [cytosol] + Indole [cytosol]
   Genes: ECSE_3447
   Rhea 29228, 29227; MetaNetX MNXR100835

166. Na+/myo-inositol symporter (periplasm) (INOSTt4pp)
   Myo-Inositol [periplasm] + Sodium [periplasm] -> Myo-Inositol [cytosol] + Sodium [cytosol]
   Genes: ECSE_3965
   MetaNetX MNXR100840

167. Inosine transport in via proton symport (periplasm) (INSt2pp_copy1)
   H+ [periplasm] + Inosine [periplasm] -> H+ [cytosol] + Inosine [cytosol]
   Genes: ECSE_3233
   Rhea 29965, 29964; MetaNetX MNXR100850

168. Inosine transport in via proton symport (periplasm) (INSt2pp_copy2)
   H+ [periplasm] + Inosine [periplasm] <-> H+ [cytosol] + Inosine [cytosol]
   Genes: ECSE_2696
   Rhea 29965, 29964; MetaNetX MNXR100850

169. Isethionate transport via ABC system (periplasm) (ISETACabcpp)
   ATP [cytosol] + H2O [cytosol] + Isethionic acid [periplasm] -> ADP [cytosol] + H+ [cytosol] + Isethionic acid [cytosol] + Phosphate [cytosol]
   Genes: (ECSE_0387 and ECSE_0388 and ECSE_0389) or (ECSE_0997 and ECSE_0994 and ECSE_0995)
   MetaNetX MNXR100880

170. Hypoxanthine transport (periplasm) (HYXNtpp)
   Hypoxanthine [periplasm] <-> Hypoxanthine [cytosol]
   MetaNetX MNXR100749

171. KDO(2)-lipid IV A transport via ABC system (periplasm) (K2L4Aabcpp)
   ATP [cytosol] + H2O [cytosol] + KDO(2)-lipid IV(A) [cytosol] -> ADP [cytosol] + H+ [cytosol] + KDO(2)-lipid IV(A) [periplasm] + Phosphate [cytosol]
   Genes: ECSE_0973
   Rhea 35248, 35249; MetaNetX MNXR100899

172. L-lactate reversible transport via proton symport (periplasm) (L_LACt2rpp)
   H+ [periplasm] + L-Lactate [periplasm] <-> H+ [cytosol] + L-Lactate [cytosol]
   Genes: ECSE_3252
   Rhea 29418, 29415; MetaNetX MNXR101277

173. L-alanyl-D-glutamate transport in via proton symport (periplasm) (LALADGLUtpp)
   L-alanine-D-glutamate [periplasm] + H+ [periplasm] -> L-alanine-D-glutamate [cytosol] + H+ [cytosol]
   Genes: ECSE_1757 or ECSE_3761 or ECSE_4430 or ECSE_0768
   Rhea 35123, 35126; MetaNetX MNXR101004

174. L-alanyl-L-glutamate transport in via proton symport (periplasm) (LALALGLUtpp)
   L-alanine-L-glutamate [periplasm] + H+ [periplasm] -> L-alanine-L-glutamate [cytosol] + H+ [cytosol]
   Genes: ECSE_1757 or ECSE_3761 or ECSE_4430 or ECSE_0768
   Rhea 35131, 35132; MetaNetX MNXR101006

175. L-leucine transport via ABC system (periplasm) (LEUabcpp)
   ATP [cytosol] + H2O [cytosol] + L-Leucine [periplasm] -> ADP [cytosol] + H+ [cytosol] + L-Leucine [cytosol] + Phosphate [cytosol]
   Genes: (ECSE_3720 and ECSE_3721 and ECSE_3723 and ECSE_3728 and ECSE_3722) or (ECSE_3720 and ECSE_3721 and ECSE_3723 and ECSE_3724 and ECSE_3722)
   Rhea 29810, 29808; MetaNetX MNXR101054

176. L-leucine reversible transport via proton symport (periplasm) (LEUt2rpp)
   H+ [periplasm] + L-Leucine [periplasm] <-> H+ [cytosol] + L-Leucine [cytosol]
   Genes: ECSE_0422
   MetaNetX MNXR101055

177. Lipoate transport via proton symport (periplasm) (LIPOt2pp)
   H+ [periplasm] + Lipoate [periplasm] -> H+ [cytosol] + Lipoate [cytosol]
   MetaNetX MNXR101091

178. Dimethyl sulfoxide transport via diffusion (periplasm) (DMSOtpp)
   Dimethyl sulfoxide [periplasm] <-> Dimethyl sulfoxide [cytosol]
   Genes: none (spontaneous)
   Rhea 29700, 29701; MetaNetX MNXR97533

179. Maltotriose transport via ABC system (periplasm) (MALTTRabcpp), EC 3.6.3
   ATP [cytosol] + H2O [cytosol] + Maltotriose [periplasm] -> ADP [cytosol] + H+ [cytosol] + Maltotriose [cytosol] + Phosphate [cytosol]
   Genes: ECSE_4325 and ECSE_4324 and ECSE_4323 and ECSE_4326
   MetaNetX MNXR101358

180. L-Lyxose transport via proton symport (periplasm) (LYXt2pp)
   H+ [periplasm] + L-Lyxose [periplasm] -> H+ [cytosol] + L-Lyxose [cytosol]
   Genes: ECSE_4196
   MetaNetX MNXR101271

181. Maltotetraose transport via ABC system (periplasm) (MALTTTRabcpp), EC 3.6.3
   ATP [cytosol] + H2O [cytosol] + Maltotetraose [periplasm] -> ADP [cytosol] + H+ [cytosol] + Maltotetraose [cytosol] + Phosphate [cytosol]
   Genes: ECSE_4325 and ECSE_4324 and ECSE_4323 and ECSE_4326
   MetaNetX MNXR101360

182. Maltose transport via ABC system (periplasm) (MALTabcpp), EC 3.6.3.19
   ATP [cytosol] + H2O [cytosol] + Maltose [periplasm] -> ADP [cytosol] + H+ [cytosol] + Maltose [cytosol] + Phosphate [cytosol]
   Genes: ECSE_4325 and ECSE_4324 and ECSE_4323 and ECSE_4326
   Rhea 22134, 22135; MetaNetX MNXR101362

183. Maltose transport via PEP:Pyr PTS (periplasm) (MALTptspp)
   Maltose [periplasm] + Phosphoenolpyruvate [cytosol] -> Maltose 6'-phosphate [cytosol] + Pyruvate [cytosol]
   Genes: ECSE_2708 and ECSE_1742 and ECSE_2706 and ECSE_2707
   MetaNetX MNXR101363

184. Mannose-6-phosphate transport via phosphate antiport (periplasm) (MAN6Pt6_2pp)
   D-Mannose 6-phosphate [periplasm] + 2 Phosphate [cytosol] -> D-Mannose 6-phosphate [cytosol] + 2 Phosphate [periplasm]
   Genes: ECSE_3950
   MetaNetX MNXR101384

185. D-Malate transport via proton symport (2 H) (periplasm) (MALDt2_2pp)
   2 H+ [periplasm] + D-Malate [periplasm] -> 2 H+ [cytosol] + D-Malate [cytosol]
   Genes: ECSE_3797
   Rhea 28715, 28716; MetaNetX MNXR101340

186. 2-O-alpha-mannosyl-D-glycerate transport via PEP:Pyr PTS (periplasm) (MANGLYCptspp)
   2(alpha-D-Mannosyl)-D-glycerate [periplasm] + Phosphoenolpyruvate [cytosol] -> 2(alpha-D-Mannosyl-6-phosphate)-D-glycerate [cytosol] + Pyruvate [cytosol]
   Genes: ECSE_0790 and ECSE_2706 and ECSE_2707
   MetaNetX MNXR101394

187. D-mannose transport via PEP:Pyr PTS (periplasm) (MANptspp)
   D-Mannose [periplasm] + Phosphoenolpyruvate [cytosol] -> D-Mannose 6-phosphate [cytosol] + Pyruvate [cytosol]
   Genes: ECSE_1991 and ECSE_1992 and ECSE_1993 and ECSE_2706 and ECSE_2707
   MetaNetX MNXR101401

188. Maltohexaose transport via ABC system (periplasm) (MALTHXabcpp)
   ATP [cytosol] + H2O [cytosol] + Maltohexaose [periplasm] -> ADP [cytosol] + H+ [cytosol] + Maltohexaose [cytosol] + Phosphate [cytosol]
   Genes: ECSE_4325 and ECSE_4324 and ECSE_4323 and ECSE_4326
   MetaNetX MNXR101353

189. Maltopentaose transport via ABC system (periplasm) (MALTPTabcpp)
   ATP [cytosol] + H2O [cytosol] + Maltopentaose [periplasm] -> ADP [cytosol] + H+ [cytosol] + Maltopentaose [cytosol] + Phosphate [cytosol]
   Genes: ECSE_4325 and ECSE_4324 and ECSE_4323 and ECSE_4326
   MetaNetX MNXR101355

190. D-methionine transport via ABC system (periplasm) (METDabcpp)
   ATP [cytosol] + H2O [cytosol] + D-Methionine [periplasm] -> ADP [cytosol] + H+ [cytosol] + D-Methionine [cytosol] + Phosphate [cytosol]
   Genes: ECSE_0200 and ECSE_0201 and ECSE_0199
   Rhea 29770, 29767; MetaNetX MNXR101472

191. L-methionine S-oxide transport via ABC system (periplasm) (METSOX1abcpp)
   ATP [cytosol] + H2O [cytosol] + L-Methionine Sulfoxide [periplasm] -> ADP [cytosol] + H+ [cytosol] + L-Methionine Sulfoxide [cytosol] + Phosphate [cytosol]
   MetaNetX MNXR101482

192. L-methionine R-oxide transport via ABC system (periplasm) (METSOX2abcpp)
   ATP [cytosol] + H2O [cytosol] + L-methionine-R-sulfoxide [periplasm] -> ADP [cytosol] + H+ [cytosol] + L-methionine-R-sulfoxide [cytosol] + Phosphate [cytosol]
   MetaNetX MNXR138592

193. L-methionine transport via ABC system (periplasm) (METabcpp)
   ATP [cytosol] + H2O [cytosol] + L-Methionine [periplasm] -> ADP [cytosol] + H+ [cytosol] + L-Methionine [cytosol] + Phosphate [cytosol]
   Genes: ECSE_0200 and ECSE_0201 and ECSE_0199
   Rhea 29780, 29779; MetaNetX MNXR101489

194. Methanol reversible transport via diffusion (periplasm) (MEOHtrpp)
   Methanol [periplasm] <-> Methanol [cytosol]
   Genes: none (spontaneous)
   Rhea 34873, 34872; MetaNetX MNXR101464

195. Methanesulfonate transport via ABC system (periplasm) (MSO3abcpp)
   ATP [cytosol] + H2O [cytosol] + Methanesulfonate [periplasm] -> ADP [cytosol] + H+ [cytosol] + Methanesulfonate [cytosol] + Phosphate [cytosol]
   Genes: ECSE_0997 and ECSE_0994 and ECSE_0995
   MetaNetX MNXR101741

196. Mannitol transport via PEP:Pyr PTS (periplasm) (MNLptspp)
   D-Mannitol [periplasm] + Phosphoenolpyruvate [cytosol] -> D-Mannitol 1-phosphate [cytosol] + Pyruvate [cytosol]
   Genes: ECSE_3877 and ECSE_2706 and ECSE_2707
   MetaNetX MNXR101677

197. Manganese (Mn+2) transport in via proton symport (periplasm) (MNt2pp)
   H+ [periplasm] + Manganese [periplasm] -> H+ [cytosol] + Manganese [cytosol]
   Genes: ECSE_2688
   Rhea 29007, 29010; MetaNetX MNXR101681

198. Nicotinic acid uptake (periplasm) (NACtpp)
   Nicotinate [periplasm] -> Nicotinate [cytosol]
   MetaNetX MNXR101808

199. Orotate transport via proton symport (2 H) (periplasm) (OROTt2_2pp)
   2 H+ [periplasm] + Orotate [periplasm] -> 2 H+ [cytosol] + Orotate [cytosol]
   Genes: ECSE_3797
   Rhea 29349, 29348; MetaNetX MNXR102229

200. Phosphatidate transport via ABC system (n-C12:0, periplasm) (PA120abcpp)
   ATP [cytosol] + H2O [cytosol] + 1,2-didodecanoyl-sn-glycerol 3-phosphate [cytosol] -> ADP [cytosol] + H+ [cytosol] + 1,2-didodecanoyl-sn-glycerol 3-phosphate [periplasm] + Phosphate [cytosol]
   Genes: ECSE_0973
   MetaNetX MNXR102304

201. Phosphatidate transport via ABC system (n-C14:0, periplasm) (PA140abcpp)
   ATP [cytosol] + H2O [cytosol] + 1,2-ditetradecanoyl-sn-glycerol 3-phosphate [cytosol] -> ADP [cytosol] + H+ [cytosol] + 1,2-ditetradecanoyl-sn-glycerol 3-phosphate [periplasm] + Phosphate [cytosol]
   Genes: ECSE_0973
   MetaNetX MNXR102305

202. Phosphatidate transport via ABC system (n-C14:1, periplasm) (PA141abcpp)
   ATP [cytosol] + H2O [cytosol] + 1,2-ditetradec-7-enoyl-sn-glycerol 3-phosphate [cytosol] -> ADP [cytosol] + H+ [cytosol] + 1,2-ditetradec-7-enoyl-sn-glycerol 3-phosphate [periplasm] + Phosphate [cytosol]
   Genes: ECSE_0973
   MetaNetX MNXR102306

203. Phosphatidate transport via ABC system (n-C16:0, periplasm) (PA160abcpp)
   ATP [cytosol] + H2O [cytosol] + 1,2-dihexadecanoyl-sn-glycerol 3-phosphate [cytosol] -> ADP [cytosol] + H+ [cytosol] + 1,2-dihexadecanoyl-sn-glycerol 3-phosphate [periplasm] + Phosphate [cytosol]
   Genes: ECSE_0973
   MetaNetX MNXR102307

204. Phosphatidate transport via ABC system (n-C16:1, periplasm) (PA161abcpp)
   ATP [cytosol] + H2O [cytosol] + 1,2-dihexadec-9-enoyl-sn-glycerol 3-phosphate [cytosol] -> ADP [cytosol] + H+ [cytosol] + 1,2-dihexadec-9-enoyl-sn-glycerol 3-phosphate [periplasm] + Phosphate [cytosol]
   Genes: ECSE_0973
   MetaNetX MNXR102308

205. Phosphatidate transport via ABC system (n-C18:0, periplasm) (PA180abcpp)
   ATP [cytosol] + H2O [cytosol] + 1,2-dioctadecanoyl-sn-glycerol 3-phosphate [cytosol] -> ADP [cytosol] + H+ [cytosol] + 1,2-dioctadecanoyl-sn-glycerol 3-phosphate [periplasm] + Phosphate [cytosol]
   Genes: ECSE_0973
   MetaNetX MNXR102309

206. Phosphatidate transport via ABC system (n-C18:1, periplasm) (PA181abcpp)
   ATP [cytosol] + H2O [cytosol] + 1,2-dioctadec-11-enoyl-sn-glycerol 3-phosphate [cytosol] -> ADP [cytosol] + H+ [cytosol] + 1,2-dioctadec-11-enoyl-sn-glycerol 3-phosphate [periplasm] + Phosphate [cytosol]
   Genes: ECSE_0973
   MetaNetX MNXR102310

207. Phenylacetaldehyde reversible transport via proton symport (periplasm) (PACALDt2rpp)
   H+ [periplasm] + Phenylacetaldehyde [periplasm] <-> H+ [cytosol] + Phenylacetaldehyde [cytosol]
   MetaNetX MNXR102313

208. Phosphatidylethanolamine transport via ABC system (n-C14:1, periplasm) (PE141abcpp)
   ATP [cytosol] + H2O [cytosol] + Phosphatidylethanolamine (ditetradec-7-enoyl, n-C14:1) [cytosol] -> ADP [cytosol] + H+ [cytosol] + Phosphatidylethanolamine (ditetradec-7-enoyl, n-C14:1) [periplasm] + Phosphate [cytosol]
   Genes: ECSE_0973
   MetaNetX MNXR102443

209. Phosphatidylethanolamine transport via ABC system (n-C16:0, periplasm) (PE160abcpp)
   ATP [cytosol] + H2O [cytosol] + Phosphatidylethanolamine (dihexadecanoyl, n-C16:0) [cytosol] -> ADP [cytosol] + H+ [cytosol] + Phosphatidylethanolamine (dihexadecanoyl, n-C16:0) [periplasm] + Phosphate [cytosol]
   Genes: ECSE_0973
   MetaNetX MNXR102444

210. Phosphatidylethanolamine transport via ABC system (n-C16:1, periplasm) (PE161abcpp)
   ATP [cytosol] + H2O [cytosol] + Phosphatidylethanolamine (dihexadec-9enoyl, n-C16:1) [cytosol] -> ADP [cytosol] + H+ [cytosol] + Phosphatidylethanolamine (dihexadec-9enoyl, n-C16:1) [periplasm] + Phosphate [cytosol]
   Genes: ECSE_0973
   MetaNetX MNXR102445

211. Phosphatidylethanolamine transport via ABC system (n-C18:0, periplasm) (PE180abcpp)
   ATP [cytosol] + H2O [cytosol] + Phosphatidylethanolamine (dioctadecanoyl, n-C18:0) [cytosol] -> ADP [cytosol] + H+ [cytosol] + Phosphatidylethanolamine (dioctadecanoyl, n-C18:0) [periplasm] + Phosphate [cytosol]
   Genes: ECSE_0973
   MetaNetX MNXR102450

212. Phosphatidylethanolamine transport via ABC system (n-C18:1, periplasm) (PE181abcpp)
   ATP [cytosol] + H2O [cytosol] + Phosphatidylethanolamine (dioctadec-11-enoyl, n-C18:1) [cytosol] -> ADP [cytosol] + H+ [cytosol] + Phosphatidylethanolamine (dioctadec-11-enoyl, n-C18:1) [periplasm] + Phosphate [cytosol]
   Genes: ECSE_0973
   MetaNetX MNXR102459

213. Phosphatidylglycerol transport via ABC system (n-C12:0, periplasm) (PG120abcpp)
   ATP [cytosol] + H2O [cytosol] + Phosphatidylglycerol (didodecanoyl, n-C12:0) [cytosol] -> ADP [cytosol] + H+ [cytosol] + Phosphatidylglycerol (didodecanoyl, n-C12:0) [periplasm] + Phosphate [cytosol]
   Genes: ECSE_0973
   MetaNetX MNXR102516

214. Phosphatidylglycerol transport via ABC system (n-C14:0, periplasm) (PG140abcpp)
   ATP [cytosol] + H2O [cytosol] + Phosphatidylglycerol (ditetradecanoyl, n-C14:0) [cytosol] -> ADP [cytosol] + H+ [cytosol] + Phosphatidylglycerol (ditetradecanoyl, n-C14:0) [periplasm] + Phosphate [cytosol]
   Genes: ECSE_0973
   MetaNetX MNXR102517

215. Phosphatidylglycerol transport via ABC system (n-C14:1, periplasm) (PG141abcpp)
   ATP [cytosol] + H2O [cytosol] + Phosphatidylglycerol (ditetradec-7-enoyl, n-C14:1) [cytosol] -> ADP [cytosol] + H+ [cytosol] + Phosphatidylglycerol (ditetradec-7-enoyl, n-C14:1) [periplasm] + Phosphate [cytosol]
   Genes: ECSE_0973
   MetaNetX MNXR102518

216. Phosphatidylglycerol transport via ABC system (n-C16:0, periplasm) (PG160abcpp)
   ATP [cytosol] + H2O [cytosol] + Phosphatidylglycerol (dihexadecanoyl, n-C16:0) [cytosol] -> ADP [cytosol] + H+ [cytosol] + Phosphatidylglycerol (dihexadecanoyl, n-C16:0) [periplasm] + Phosphate [cytosol]
   Genes: ECSE_0973
   MetaNetX MNXR102519

217. Phosphatidylglycerol transport via ABC system (n-C16:1, periplasm) (PG161abcpp)
   ATP [cytosol] + H2O [cytosol] + Phosphatidylglycerol (dihexadec-9-enoyl, n-C16:1) [cytosol] -> ADP [cytosol] + H+ [cytosol] + Phosphatidylglycerol (dihexadec-9-enoyl, n-C16:1) [periplasm] + Phosphate [cytosol]
   Genes: ECSE_0973
   MetaNetX MNXR102520

218. Phosphatidylglycerol transport via ABC system (n-C18:0, periplasm) (PG180abcpp)
   ATP [cytosol] + H2O [cytosol] + Phosphatidylglycerol (dioctadecanoyl, n-C18:0) [cytosol] -> ADP [cytosol] + H+ [cytosol] + Phosphatidylglycerol (dioctadecanoyl, n-C18:0) [periplasm] + Phosphate [cytosol]
   Genes: ECSE_0973
   MetaNetX MNXR102521

219. Phosphatidylglycerol transport via ABC system (n-C18:1, periplasm) (PG181abcpp)
   ATP [cytosol] + H2O [cytosol] + Phosphatidylglycerol (dioctadec-11-enoyl, n-C18:1) [cytosol] -> ADP [cytosol] + H+ [cytosol] + Phosphatidylglycerol (dioctadec-11-enoyl, n-C18:1) [periplasm] + Phosphate [cytosol]
   Genes: ECSE_0973
   MetaNetX MNXR102524

220. Phosphatidylethanolamine transport via ABC system (n-C12:0, periplasm) (PE120abcpp)
   ATP [cytosol] + H2O [cytosol] + Phosphatidylethanolamine (didodecanoyl, n-C12:0) [cytosol] -> ADP [cytosol] + H+ [cytosol] + Phosphatidylethanolamine (didodecanoyl, n-C12:0) [periplasm] + Phosphate [cytosol]
   Genes: ECSE_0973
   MetaNetX MNXR102441